Caption: The stress signal path model of WRKY participation. (a) MYC2 is a major positive regulator of JA gene expression and is capable of binding to the G-box region upstream of the JA gene to increase gene expression levels. JAZ can suppress the combination of MYC2 and G-box area, and salt tolerance zinc finger (STZ) is involved in the early signaling response of JA and regulates the expression of the JA synthetic gene LOX3. (b) The JA/ABA signaling pathway regulates the second messenger cAPPR and cGMP to close stomata. (c) The mitogen-activated protein kinase (MAPK) cascade, MAPK kinase 3 (MKK3)-MAPK 6 (MPK6), is activated by JA in Arabidopsis and is capable of inducing downstream wounding stress response genes. (d) MPK6 activation by MEKK1 is mediated by MKK2. MKK2–MPK6 cascades mediate cold and salt stress tolerance in plants. (e) WRKY70 can inhibit the expression of the JA gene and activate the SA signaling pathway to induce more WRKY transcription factors to inhibit JA. (f) WRKY25, WRKY26, and WRKY33 transcription factors interact to regulate cooperation between ethylene-activated protein- and heat shock protein-related signaling pathways. (g) ACS6 is a synthetic precursor of ethylene, and WRKY33 binds directly to the promoters of ACS2 and ACS6 to promote gene expression. (h) ERF can be activated by ethylene and act on PDF (plant defensin) to activate downstream pathogen response genes, which can also be regulated by JA. (i) When the receptor receives signals of cold or osmotic stress, it will stimulate the MAPK signal pathway and thus improve plant resistance.
Paper: Patterns of Drought Response of 38 WRKY Transcription Factors of Zanthoxylum bungeanum Maxim. Xitong Fei, et al. Int J Mol Sci. 2019 Jan;20(1):68. PMC6337418, F5
Pathway figure: Stress signal path model of WRKY participation
